Pathway figure: Tumor necrosis factor A (TNFA)/TNFR1 signaling pathway
Paper: Reactive Glia Inflammatory Signaling Pathways and Epilepsy. Pascual Sanz, et al. Int J Mol Sci. 2020 Jun;21(11):4096. PMC7312833, Figure 3
Possible Homo sapiens genes, matched automatically to the figure's text: RIPK1, TRAF2, IL1B

Caption: Tumor necrosis factor α (TNFα)/TNFR1 signaling pathway. (A) Schematic view of the components of the signaling pathway. See text for details. Components of the pathway that are increased in epilepsy are in blue. Therapeutic strategies to prevent the pathway are in red. (B) TNFα enhances neuronal glutamatergic transmission: On the one hand, it increases the levels of glutamate (Glu), and on the other hand, it enhances the activity of postsynaptic glutamate receptors. See the text for details. Pointed arrows indicate direction of the signaling pathway. Blunt arrows indicate inhibition.
